Reaction catalysed:
- (2Z,6Z)-farnesyl diphosphate = (1S,5S,6S)-alpha-bergamotene + diphosphate
Rhea reactions: (2Z,6Z)-farnesyl diphosphate = (1S,5S,6S)-alpha-bergamotene + diphosphate (RHEA:30471)
Cofactors recorded on its proteins: Mg(2+) (4), Mn(2+) (4)
Pathways recorded on its proteins:
- Secondary metabolite biosynthesis; terpenoid biosynthesis (3)

Swiss-Prot proteins (4 in 3 organisms):
- Solanum habrochaites (Wild tomato) (Lycopersicon hirsutum): SBS (B8XA41), TPS17 (G8H5N0)
- Solanum lycopersicum (Tomato) (Lycopersicon esculentum): TPS17 (G5CV52)
- Zea mays (Maize): TPS5A (Q6JD70)

This is EC 4.2.3.54, (-)-endo-alpha-bergamotene synthase [(2Z,6Z)-farnesyl diphosphate cyclizing].
Class: Lyases (EC 4.-.-.-) > Carbon-oxygen lyases (EC 4.2.-.-) > Acting on phosphates (EC 4.2.3.-)
Comments:
- The enzyme synthesizes a mixture of sesquiterpenoids from (2Z,6Z)-farnesyl diphosphate.
- Following dephosphorylation of (2Z,6Z)-farnesyl diphosphate, the (2Z,6Z)-farnesyl carbocation is converted to either the (6R)- or the (6S)-bisabolyl cations depending on the stereochemistry of the 6,1 closure.
- The (6R)-bisabolyl cation will then lead to the formation of (+)-alpha-santalene (see EC 4.2.3.50), while the (6S)-bisabolyl cation will give rise to (+)-endo-beta-bergamotene (EC 4.2.3.53) as well as (-)-endo-alpha-bergamotene.
- Small amounts of (-)-epi-beta-santalene are also formed from the (6R)-bisabolyl cation and small amounts of (-)-exo-alpha-bergamotene are formed from the (6S)-bisabolyl cation.
